Caption: Model of how the shoot-to-bulblet transition is regulated from a starch–sucrose metabolism perspective. The quick starch accumulation driven by high expression levels of starch synthesis-related genes is required during the key transition stage. The starch is therefore the fundamental substance to fill the petiole resulting in bulblet scale. The proper starch synthesis is likely triggered by sucrose cleavage pattern from invertase catalyzed to sucrose synthase catalyzed, which corresponds to a switch from the apoplastic unloading pathway to symplastic one. Nevertheless, the shoot-to-bulblet transition defective treatment is characterized by lower starch content and an incomplete sucrose unloading switch, with higher expression of LohCWIN but lower expression of LohSuSy. TSS, total soluble sugar; AGPS, adenosine 5′-diphosphate glucose pyrophosphorylase small subunit; AGPL, adenosine 5′-diphosphate glucose pyrophosphorylase large subunit; SS, soluble starch synthase; GBSS, granule-bound starch synthase; SBE, starch branching enzyme; CWIN, cell wall invertase; SuSy, sucrose synthase.
Paper: Change in Sucrose Cleavage Pattern and Rapid Starch Accumulation Govern Lily Shoot-to-Bulblet Transition in vitro. Yun Wu, et al. Front Plant Sci. 2020;11:564713. PMC7840508, F9
Pathway figure: How the shoot-to-bulblet transition is regulated from a starch–sucrose metabolism perspective
